MNXR150287: R08480

Reaction: psilocybin = psilocin
Not balanced or not checked.

The same reaction in each source database:
- KEGG R12142: Psilocybin <=> Psilocin
- ModelSEED rxn12125 (R08480): Psilocin = Psilocybin
